melanocortin
Organism: Homo sapiens
Source: HGNC, functional category of intercellular communication
Parent category: receptor

Members (5):
MC1R, MC2R, MC3R, MC4R, MC5R